'de novo' GMP biosynthetic process enabled by impdh1a Drer
Organism: Danio rerio
Type: Gene Ontology causal activity model
Gene products: impdh1a

Activities:
1. activity of impdh1a [PMID 34813793]
   is causally upstream of or within 'de novo' GMP biosynthetic process [PMID 34813793]